N6-Alkylaminopurine-glucoside (cpd27635) in ModelSEED biochemistry

formula C11H14N5O5R, charge 0; SMILES *Nc1ncnc2ncn([C@@H]3O[C@H](CO)[C@@H](O)[C@H](O)[C@H]3O)c12

Synonyms: an N6-alkylaminopurine-7-beta-D-glucoside

MetaCyc N6-Alkylaminopurine-glucoside

Formed in:
- N6-Alkylaminopurine + UDP-GLUCOSE <=> UDP + H+ + N6-Alkylaminopurine-glucoside (rxn19362, EC 2.4.1.118)
- UDP-glucose + N6-Alkylaminopurine <=> UDP + H+ + N6-Alkylaminopurine-glucoside (rxn46096, EC 2.4.1.118)